Protein: SKP1 (S-phase kinase associated protein 1)
Organism: Homo sapiens
Source: PhosphoSitePlus regulatory sites
Protein type: Cell cycle regulation; Ubiquitin conjugating system
UniProt: P63208

Modified sites with a known effect (1):
- T131 phosphorylation: ANMIKGKtPEEIRKT | domain Skp1 | function: protein degradation; molecular association, regulation; ubiquitination; intracellular localization | protein binding: 14-3-3 sigma (induced) | note: 14-3-3 sigma compete with FBW7 for binding with SKP1A; effect of protein function is interaction dependent | PMID 30728155
